Data on one enzyme class from the literature (BRENDA) (part 1 of 3)
Reaction: endonucleolytic cleavage to nucleoside 3'-phosphates and 3'-phosphooligonucleotide end-products
Reaction and mechanism in Homo sapiens: endonucleolytic cleavage to nucleoside 3'-phosphates and 3'-phosphooligonucleotide end-products (The protein is a single, contiguous polypeptide chain, featuring N-linked sugar moieties and at least one disulfide bridge) [MacLea 2002]; endonucleolytic cleavage to nucleoside 3'-phosphates and 3'-phosphooligonucleotide end-products (the signal-peptide leader sequence is required for correct glycosylation and the N-glycosylation is important for formation of the active enzyme) [MacLea 2003a]; endonucleolytic cleavage to nucleoside 3'-phosphates and 3'-phosphooligonucleotide end-products (deoxyribonuclease IIbeta is a protein with considerably homology to DNase II) [Krieser 2001]
Natural substrates and products in Homo sapiens: DNA + H2O -> oligonucleotides + ? (directed into the secretory pathway) [Baker 1998, Takeshita 1998]; DNA + H2O -> oligonucleotides + ? (induces DNA digestion during apoptosis) [Krieser 1998]; DNA + H2O -> oligonucleotides + ? [Yasuda 1992, Schroeder 1969]; DNA + H2O -> oligonucleotides + ? (involved in nuclear DNA metabolism) [Slor 1973]; DNA + H2O -> 3'-phosphooligonucleotides + 5'-hydroxyoligonucleotides (ethanol stress on ARPE-19 cells can induce a pathway which is a form of programmed cell death with characteristics of both apoptosis and necrosis, possibly by triggering conversion of leukocyte elastase inhibitor LEI to L-DNase II) [Brossas 2004]
Substrates and products in Homo sapiens: DNA + H2O -> oligonucleotides + ? (salmon sperm DNA) [Baker 1998, Yasuda 1992]; supercoiled plasmid DNA + H2O -> relaxed plasmid DNA + ? (plasmid pBR322; product: primary reaction product, "nicking" mechanism) [Baker 1998]; DNA + H2O -> 3'-phosphooligonucleotides + 5'-hydroxyoligonucleotides (native DNA degraded 3-4 times faster than denatured DNA) [Yasuda 1992]; DNA + H2O -> 3'-phosphooligonucleotides + 5'-hydroxyoligonucleotides (preference for double-stranded DNA, terminal four 3'-nucleotides resistant to cleavage; product: prominent fragments longer than eight nucleotides) [Harosh 1991]; supercoiled plasmid DNA + H2O -> relaxed plasmid DNA + ? (introduces a strong excess of single-strand nicks relative to double-strand breaks, more than 50% converted to nicked circular DNA) [Harosh 1991]; DNA + H2O -> 3'-phosphooligonucleotides + 5'-hydroxyoligonucleotides (native DNA degraded 5-15 times faster than denatured DNA; product: average chain length 11 to 15mers) [Murai 1980]; DNA + H2O -> 3'-phosphooligonucleotides + 5'-hydroxyoligonucleotides (double-strand DNA) [MacLea 2003a]; DNA + H2O -> 3' phosphooligonucleotides [Chou 2003]; DNA + H2O -> 3'-phosphooligonucleotides + 5'-hydroxyoligonucleotides [Evans 2003, Torriglia 2008]; DNA + H2O -> 3'-phosphooligonucleotides + 5'-hydroxyoligonucleotides (DNase II exhibits a catalytic domain common to phospholipase D superfamily) [Cymerman 2005]; salmon testicular DNA + H2O -> (not stated) [Ueki 2010]
Activators (+) in Homo sapiens: EDTA (slight activation) [Yasuda 1992, Murai 1980]; AP-24 (apoptotic protease of 24 kDa, is activated during apoptosis and is able to activate L-DNase II) [Torriglia 2008]; cathepsin D (an acid protease, can transform LEI into L-DNase II) [Torriglia 2008]; intracellular elastase (a neutral protease, can transform LEI into L-DNase II) [Torriglia 2008]; activation is favoured at pH 4 but is increased by a tissue extract [Torriglia 2008]; catalytic center of the human DNase II involves His113 and His295, as well as Lys115 and Lys295. The histidine at position 295 of the human sequence is critical for DNase II activity. The human DNase II is active as a contiguous polypeptide chain and has four potential glycosylated sites [Liu 2008]
Inhibitors (-) in Homo sapiens: Ca2+ (strong inhibition) [Yasuda 1992]; Co2+ (complete inhibition) [Yasuda 1992]; Cu2+ (complete inhibition) [Yasuda 1992]; Mg2+ (strong inhibition) [Yasuda 1992]; Mn2+ (strong inhibition) [Yasuda 1992]; NaCl (decreasing activity with increasing ionic strength) [Yasuda 1992]; Zn2+ (strong inhibition) [Yasuda 1992]; Fe3+ (complete inhibition at 0.1 mM) [Harosh 1991]; NaCl [Schroeder 1969]; tunicamycin (inhibits the N-linked glycosylation and virtually abolishes the enzyme activity) [MacLea 2002]; tunicamycin (the N-glycosylation inhibitor diminishes the activity) [MacLea 2003a]; caspases inhibitors have no effect on acid endonucleases, and no effect on apoptosis [Torriglia 2008]
Specific activity in Homo sapiens: 0.42-0.51 µmol/min/mg [Murai 1980]; microtiter plate assay for quantification of enzyme activity in biological fluids. Assay is based on hydrolysis of 974 bp PCR product labeled with biotynilated forward and fluorescein-labeled reverse primers [Cherepanova 2007]
Function in Homo sapiens: physiological function DNase II gene shows relatively low genetic diversity with regard to the non-synonymous single nucleotide polymorphisms, suggesting that the enzyme has been well conserved [Ueki 2010]; physiological function (main DNase of the stratum corneum) [Fischer 2011]; physiological function (upon cleavage by its cognate protease, leukocyte elastase inhibitor LEI is transformed into L-DNase II, a protein with a pro-apoptotic activity. LEI/L-DNase II can interact with BCL-2 and BAX in apoptotic and non-apoptotic conditions. These proteins both inhibit the L-DNase II pro-apoptotic activity) [Jaadane 2014]
Localisation in Homo sapiens: extracellular (20-30% secreted) [Baker 1998]; nucleus [Krieser 1998, Slor 1973]; extracellular (secretion into the culture medium from COS-7 cell culture) [Takeshita 1998]; extracellular [Yasuda 1992, Murai 1980, Schroeder 1969]; lysosome [Slor 1973, Evans 2003]; nucleus (L-DNase II is translocated to the nucleus to meet its new substrate, DNA) [Torriglia 2008]; cytoplasm (LEI is concentrated around the nucleus) [Lepretre 2008]
Source tissue in Homo sapiens: cell culture [Baker 1998]; liver [Baker 1998, Takeshita 1998]; placenta [Baker 1998]; macrophage [Krieser 1998]; urine (multiple isoforms) [Yasuda 1992, Murai 1980]; lymphoblast [Harosh 1991]; HeLa-S3 cell [Slor 1973]; urine [Schroeder 1969, Cherepanova 2007]; lung (low levels) [Krieser 2001]; lymph node (low levels) [Krieser 2001]; not: liver [Krieser 2001]; prostate (low levels) [Krieser 2001]; salivary gland [Krieser 2001]; testis (low levels) [Krieser 2001]; trachea (low levels) [Krieser 2001]; ARPE-19 cell [Brossas 2004, Lepretre 2008]; no enzymic activity detected in blood plasma samples [Cherepanova 2007]; HeLa cell [Torriglia 2008, Lepretre 2008, Jaadane 2014]; HL-60 cell [Torriglia 2008]; lens (during lens cell differentiation) [Torriglia 2008]; spleen [Torriglia 2008, Ueki 2010]; U-937 cell [Torriglia 2008]; stratum corneum [Fischer 2011]
Post-translational modification in Homo sapiens: glycoprotein [Baker 1998, Yasuda 1992]; glycoprotein (glycosylation is apparently required for maximal enzyme activity) [MacLea 2002]; glycoprotein (Both enzymes alpha and beta contain four predicted N-glycosylation sites, including one site that is found in both proteins and one site found in enzyme beta for which the corresponding site in enzyme alpha does not fit the consensus. The N-glycosylation inhibitor tunicamycin diminishes the activity, but the deglycosylation with peptide N-glycosidase has no effect on protein activity) [MacLea 2003a]
Variants in Homo sapiens: H295A (the mutant is inactive) [MacLea 2002]; C11A (the mutation decreases the activity) [MacLea 2003a]; C159A (complete loss of activity) [MacLea 2003a]; C19A (complete loss of activity) [MacLea 2003a]; C267A (complete loss of activity) [MacLea 2003a]; C299A (the mutation increases the activity) [MacLea 2003a]; C308A (complete loss of activity) [MacLea 2003a]; C327A (complete loss of activity) [MacLea 2003a]; C347A (complete loss of activity) [MacLea 2003a]; D107N (although the mutant is capable of even greater glycosylation, this mutant results in some loss of activity) [MacLea 2003a]; H295A (mutant can effectively bind DNA, but has a direct role in the catalysis) [MacLea 2003a]; N212Q (mutation decreases activity, tunicamycin treatment results in complete loss of activity) [MacLea 2003a]; N266Q (mutation decreases activity, tunicamycin treatment results in complete loss of activity) [MacLea 2003a]; N290Q (mutation decreases activity, tunicamycin treatment results in complete loss of activity) [MacLea 2003a]; N69Q (mutation decreases activity, tunicamycin treatment results in complete loss of activity) [MacLea 2003a]; N86Q (mutation decreases activity, tunicamycin treatment results in complete loss of activity) [MacLea 2003a]; mutation of the histidine moiety of His 368 completely abolishes endonuclease activity of L-DNase II [Torriglia 2008]; A335Term does not eliminate DNase II activity [Ueki 2010]; A58del in Japanese, African, Korean and Caucasian subjects, homozygous for the G292 allele. Shows almost no DNase II activity [Ueki 2010]; H188A shows similar levels of activity to that of the wild-type [Ueki 2010]; H188K shows similar levels of activity to that of the wild-type [Ueki 2010]; H188R in Japanese, African, Korean and Caucasian subjects, homozygous for the A683 allele. DNase II activity is similar to that of the wild-type [Ueki 2010]; Q322Term eliminates DNase II activity [Ueki 2010]; Q322Term in Japanese, African, Korean and Caucasian subjects, homozygous for the C1084 allele. Shows almost no DNase II activity [Ueki 2010]; Q329Term eliminates DNase II activity [Ueki 2010]; R23A exerts no effect on the DNase II activity [Ueki 2010]; R23H exerts no effect on the DNase II activity [Ueki 2010]; R23I in Japanese, African, Korean and Caucasian subjects, homozygous for the G188 allele. DNase II activity is similar to that of the wild-type [Ueki 2010]; R298A drastically abrogates DNase II activity [Ueki 2010]; R298H drastically abrogates DNase II activity [Ueki 2010]
Variants in Homo sapiens: R298K drastically abrogates DNase II activity [Ueki 2010]; R298L in Japanese, African, Korean and Caucasian subjects, homozygous for the G1013 allele. Reduces the DNase II activity greatly to less than 10% of that of the wild-type [Ueki 2010]; V190I in Korean subjects,heterozygous for the G688 and A688 alleles. In Japanese, homozygous for the G688 allele. DNase II activity is similar to that of the wild-type [Ueki 2010]; V284A activity remains low [Ueki 2010]; V284L activity remains low [Ueki 2010]; V284M in Japanese, African, Korean and Caucasian subjects, homozygous for the G970 allele. Reduces the DNase II activity greatly to less than 10% of that of the wild-type [Ueki 2010]
Subunits in Homo sapiens: trimer (1 * 8000-10000 + 1 * 32000 + 1 * ?, cDNA and protein sequence analysis) [Takeshita 1998]
Molecular weight in Homo sapiens: 38030 Da (calculation from cDNA sequence) [Baker 1998]; 42000-44000 Da (SDS-PAGE, mature protein) [Baker 1998]; 45000 Da [Baker 1998]; 32000 Da (1 * 8000-10000 + 1 * 32000 + 1 * ?, cDNA and protein sequence analysis) [Takeshita 1998]; 45000 Da (non-denaturating PAGE analysis) [Takeshita 1998]; 31000 Da (gel filtration) [Yasuda 1992]; 45000 Da (gel filtration) [Harosh 1991]; 36000 Da (gel filtration) [Murai 1980]; 45000 Da (Western blot analysis, the incubation with tunicamycin results in a 37000 Da enzyme) [MacLea 2002]; 37000 Da (unglycosylated form of wild-type enzyme and N69Q mutant upon tunicamycin treatment) [MacLea 2003a]; 43000 Da (mutants N86Q, N212Q, N266Q, N290Q. It appears that the four sites each contribute to glycosylation and no additional glycosylation sites are responsible for the observed size) [MacLea 2003a]; 45000 Da (glycosylated form of wild-type enzyme and N69Q mutant) [MacLea 2003a]; 47000 Da (D107N mutant, addition of glycosylation site) [MacLea 2003a]
pH optimum in Homo sapiens: 4.6 [Baker 1998]; 5 [Yasuda 1992]; 4.5-5 [Harosh 1991]; 5.1-5.3 (in acetate buffer) [Murai 1980]
pH range in Homo sapiens: 3.5-6.5 [Yasuda 1992]
Thermal stability in Homo sapiens: 60 °C (stable up to, loss of most of activity at 75°C) [Yasuda 1992]; 100 °C (irreversible loss of activity) [Harosh 1991]; 60 °C (stable up to, 50% loss of activity after 10 min incubation at 65°C) [Murai 1980]
Storage in Homo sapiens: -20°C, 50 mM Tris-HCl, pH 7.4, 5 mM 2-mercaptoethanol, 1 mM EDTA, 1 mM PMSF, 50% glycerol v/v, several months [Harosh 1991]
Cloning in Homo sapiens: expression in human embryonic kidney 293 cells [Baker 1998]; expression in Chinese hamster ovary cells [Krieser 1998]; expression in COS-7 cells [Takeshita 1998]; the wild-type and mutant enzyme cDNA plasmid are transiently transfected in HCT116 cells [MacLea 2002]; MEF-/- cells null for enzyme expression and activity are transiently transfected with plasmid-expression constructs encoding wild-type human DNase IIalpha, pD2, or mutant forms [MacLea 2003a]; Sp1 and Sp3 play a pivotal role in the transcriptional activation of DNase II in HL-60 cells during phorbol 12-myristate-13-acetate induced differentiation [Chou 2003]; the gene encoding DNase IIbeta has identical splice sites to DNase IIalpha [Krieser 2001]; DNA fragment containing the entire coding sequence of DNase II cDNA amplified and ligated into pcDNA3.1(+). Mutants corresponding to each single nucleotide polymorphism expressed in COS-7 cell [Ueki 2010]
Purification in Homo sapiens: to homogeneity by 6step chromatography techniques [Takeshita 1998]; near homogeneity by 3step chromatography techniques [Yasuda 1992]; near homogeneity by 5step chromatography techniques [Harosh 1991]; to homogeneity by chromatography steps and isoelectric focusing [Murai 1980]
Application in Homo sapiens: medicine (polymorphisms in the DNase II gene might play important roles in controlling renal disorder among patients with systemic lupus erythematosus) [Shin 2005]; analysis (microtiter plate assay for quantification of enzyme activity in biological fluids. Assay is based on hydrolysis of 974 bp PCR product labeled with biotinylated forward and fluorescein-labeled reverse primers) [Cherepanova 2007]; medicine (is involved in apoptosis, LEI/LDNase II is activated mostly after metabolic stress) [Torriglia 2008]; medicine non-synonymous single nucleotide polymorphisms in the DNase II gene may have clinical implications in relation to the prevalence of autoimmune diseases [Ueki 2010]
Natural substrates and products in Sus scrofa: DNA + H2O -> oligonucleotides + ? (directed into the secretory pathway) [Baker 1998]; DNA + H2O -> oligonucleotides + ? [Liao 1989]; DNA + H2O -> oligonucleotides + ? (involvement in recombination, replication and degradation of DNA) [Bernarde 1971]; enzyme precursor Leukocyte Elastase Inhibitor is cleaved by elastase at its reactive center loop. Cleavage abolishes the antiprotease activity and leads to a conformational modification that exposes an endonuclease active site and a nuclear localization signal. Both endonuclease activity and nuclear translocation are needed to induce cell death [Padron-Barthe 2007]
Substrates and products in Sus scrofa: DNA + H2O -> oligonucleotides + ? [Baker 1998]; d[ApAp(S)ApA] + H2O -> d[Ap(S)ApA] + 3'-dAMP (digestion of Rp- and Sp-isomers; product: after 2 h incubation, prolonged incubation leads to d[Ap(S)Ap]-Rp-isomer, dA and d[Ap(S)Ap]-Sp-isomer. Does not hydrolyse phosphorothioate internucleotidic linkage of either configuration) [Spitzer 1988]; d[ApApApA] + H2O -> d[ApApA] + 3'-dAMP (product: after 60 min of incubation, prolonged incubation leads to 3'-dAMP and dA end products in a 3 : 1 ratio) [Spitzer 1988]; DNA + H2O -> 3'-phosphooligonucleotides + 5'-hydroxyoligonucleotides (calf thymus DNA) [Sicard 1972]; DNA + H2O -> 3'-phosphooligonucleotides + 5'-hydroxyoligonucleotides (independence to double-strand and single-strand break mechanism) [Sicard 1972]; bis(p-nitrophenyl) phosphate + H2O -> p-nitrophenol + p-nitrophenyl phosphate: (slow hydrolysis at optimal pH from 5.6 to 5.9) [Bernarde 1971]; deoxyribonucleoside 5'-phosphates p-nitrophenyl esters + H2O -> p-nitrophenol + deoxyribonucleoside 5'-phosphates [Bernarde 1971]; DNA + H2O -> 3'-phosphooligonucleotides + 5'-hydroxyoligonucleotides (double-strand and single-strand scission; product: formation of oligonucleotides of an average chain length from 14 to 100 in the middle activity phase, purine nucleotides form about 75% of the 3'-terminals, formation of oligonucleotides of an average chain length from 6 to 14 in the terminal activity phase) [Bernarde 1971]; DNA + H2O -> 3'-phosphooligonucleotides + 5'-hydroxyoligonucleotides (product: average chain length of oligonucleotides 10-12) [Carrara 1968]; calf thymus DNA + H2O -> 3'-phosphooligonucleotides + 5'-hydroxyoligonucleotides [Cheng 2006]; DNA + H2O -> 3'-phosphooligonucleotides + 5'-hydroxyoligonucleotides [Huang 2009]; plasmid DNA + H2O -> ? [Lepretre 2009]
Activators (+) in Sus scrofa: cysteine (protects the enzyme against traces of heavy metals) [Bernarde 1971]; EDTA (activator) [Bernarde 1971]; His115, His132, and His297 play crucial roles in the function of porcine DNase II. His115 and His297 residues in porcine DNase II act as a general acid-base pair during catalysis, whereas residue His132 appears to be involved in proper protein folding. The porcine DNase II is processed into two non-covalently linked peptides of 35 and 10 kDa and has six potential glycosylated sites [Liu 2008]; proteolytic processing of recombinant DNase II occurs in the lysosome, which is not involved in the activation of DNase II. The processed enzyme is relatively stable after it is formed [Huang 2009]
Inhibitors (-) in Sus scrofa: iodoacetate (complete inhibition at 0.2 mM) [Liao 1989]; actinomycin D (strong inhibition, coupling to the substrate not to the enzyme) [Bernarde 1971]; DNA (inhibitory above 0.4 mg/ml) [Bernarde 1971]; HPO42- (slightly inhibitory above pH 5.0) [Bernarde 1971]; iodoacetamide (slight inhibitory) [Bernarde 1971]; iodoacetate (strongly inhibitory) [Bernarde 1971]; Mg2+ (slightly inhibitory at 10 mM and pH 4.5, inhibitory effects depending on enzyme purity) [Bernarde 1971]; N-bromosuccinimide (strong inhibitory) [Bernarde 1971]; Protein inhibitor (inhibition below pH 5.6, forming a DNase-inhibitor complex) [Bernarde 1971]; rRNA (specific competitive inhibition) [Bernarde 1971]; SO42- (very strong inhibition, particulary above pH 4.5) [Bernarde 1971]; succinate buffer (activity less than 3% of that in acetate buffer at pH 5.0) [Bernarde 1971]; tRNA (specific competitive inhibition) [Bernarde 1971]; Na2SO4 (above 50 mM) [Ikeda 2002]; NaCl (above 250 mM) [Ikeda 2002]; despite having putative poly(ADP-ribose)-acceptor sites, LEI/L-DNase II is neither significantly poly(ADP-ribosyl)ated nor inhibited by PARP-1 during caspase-independent apoptosis [Lepretre 2009]
Specific activity in Sus scrofa: 138 µmol/min/mg (mutant H207L, pH 4.7) [Cheng 2006]; 172 µmol/min/mg (mutant H274L, pH 4.7) [Cheng 2006]; 219 µmol/min/mg (mutant H206L, pH 4.7) [Cheng 2006]; 220 µmol/min/mg (mutant H41L, pH 4.7) [Cheng 2006]; 287 µmol/min/mg (mutant H109L, pH 4.7) [Cheng 2006]; 321 µmol/min/mg (wild-type, pH 4.7) [Cheng 2006]; 331 µmol/min/mg (mutant H322L, pH 4.7) [Cheng 2006]; 4.4 µmol/min/mg (1fold purified) [Huang 2009]; 327.1 µmol/min/mg (74.3fold purified) [Huang 2009]
Localisation in Sus scrofa: extracellular (20-30% secreted) [Baker 1998]; lysosome (enriched in porcine spleen) [Liao 1989]; lysosome [Bernarde 1971]; putative leucine-rich nuclear export signal on LEI/L-DNase II sequence, a mandatory condition for binding exportin molecules. The exportin Crm1 interacts with LEI/L-DNase II [Lepretre 2008]; mitochondrion (fraction of procaspase-8 and LEI colocalise in the mitochondria. After etoposide treatment, cathepsin D is released from lysosomes and part of it colocalises with caspase-8 and LEI) [Padron-Barthe 2008]; lysosome (post-translational processing of the DNase II to produce the alpha1, beta and alpha2 subunits occurs in the lysosome) [Huang 2009]
Source tissue in Sus scrofa: liver [Baker 1998]; gastric mucosa (multiple isoforms) [Liao 1989]; liver (multiple isoforms) [Liao 1989]; spleen (multiple isoforms) [Liao 1989, Bernarde 1971]; spleen [Spitzer 1988, Schabort 1972, Sicard 1972, Carrara 1968, Huang 2009]; in vitro physical interaction between LEI/L-DNase II and PARP-1. positive effect of LEI (and, to a lesser extent, of L-DNase II) on PARP-1 activity [Lepretre 2009]
Post-translational modification in Sus scrofa: glycoprotein [Baker 1998, Liao 1989]; glycoprotein (glucosamine and neutral sugar residues) [Bernarde 1971]; proteolytic modification (enzyme precursor Leukocyte Elastase Inhibitor is cleaved by elastase at its reactive center loop. Cleavage abolishes the antiprotease activity and leads to a conformational modification that exposes an endonuclease active site and a nuclear localization signal. Both endonuclease activity and nuclear translocation are needed to induce cell death) [Padron-Barthe 2007]
Variants in Sus scrofa: H109L (extracellular, about 80% of wild-type activity) [Cheng 2006]; H115 (extracellular, very little catalytic activity that may be rescued by imidazole, correct protein folding) [Cheng 2006]; H132L (soluble, very little catalytic activity. Protein is improperly folded and degraded via the proteosomal pathway within 24 h) [Cheng 2006]; H206L (extracellular, about 66% of wild-type activity) [Cheng 2006]; H207L (extracellular, about 40% of wild-type activity) [Cheng 2006]; H274L (extracellular, about 45% of wild-type activity) [Cheng 2006]; H297L (extracellular, very little catalytic activity that may be rescued by imidazole, correct protein folding) [Cheng 2006]; H322L (extracellular, activity similar to wild-type) [Cheng 2006]; H41L (extracellular, about 60% of wild-type activity) [Cheng 2006]; L286A (displays a decrease of survival compared to the wild-type) [Lepretre 2008]; L290A (displays no decrease of survival compared to the wild-type) [Lepretre 2008]; L293A (displays a decrease of survival compared to the wild-type) [Lepretre 2008]; V295A (exhibits a significant cell death compared to the wild-type, highest rate of cells with nuclear retention of LEI) [Lepretre 2008]; AP10T (point mutation in the hinge region of LEI, has decreased anti-protease activity. Cells overexpressing wild-type LEI or AP10T-LEI have the same survival rate under unstressed condition. Mutant retains its pro-apoptotic activity when transformed into L-DNase II by an apoptotic stimulus (e.g., hexa-methylene-amiloride treatment). When mutant cells are treated with etoposide they do not present the same survival rate than wild-type cells) [Padron-Barthe 2008]
Subunits in Sus scrofa: dimer (1 * 35000 + 1 * 10000, protein sequence analysis) [Baker 1998]; dimer (alphabeta, 1 * 35000 + 1 * 10000, SDS-PAGE, gel filtration) [Liao 1989]; dimer [Bernarde 1971]
Molecular weight in Sus scrofa: 10000 Da (1 * 35000 + 1 * 10000, protein sequence analysis) [Baker 1998]; 35000 Da (1 * 35000 + 1 * 10000, protein sequence analysis) [Baker 1998]; 45000 Da (protein sequence analysis of a 35000 and 10000 Da protein band) [Baker 1998]; 10000 Da (alphabeta, 1 * 35000 + 1 * 10000, SDS-PAGE, gel filtration) [Liao 1989]; 35000 Da (alphabeta, 1 * 35000 + 1 * 10000, SDS-PAGE, gel filtration) [Liao 1989]; 45000-46000 Da (gel filtration, SDS-PAGE) [Liao 1989]; 38000 Da [Bernarde 1971]; 35000 Da (Western blot analysis, alpha subunit of DNase II) [Huang 2009]; 38210 Da (sequence analysis) [Huang 2009]; 46500 Da (Western blot analysis or calculated (addition of the mass of sugar contents to the sequence-derived mass)) [Huang 2009]
pH optimum in Sus scrofa: 4.8 (at low ionic strength DNase is active at neutral pH) [Bernarde 1971]; 4.6 [Ikeda 2002]
pH range in Sus scrofa: 4.7 (hydrolyzes DNA under acidic conditions) [Huang 2009]
Temperature optimum in Sus scrofa: 40 °C [Ikeda 2002]
Cloning in Sus scrofa: LEI cDNA subcloned into pZeoSV2+, into pET23d+ in frame with the His-tag, and into pDsRed2-C1 plasmid in frame with the red fluorescent protein fused to its N-term. Expression in Escherichia coli strain BL21(DE3) pLysS. BHK cells transfected with a pZeo vector containing the wild-type or a punctually mutated LEI cDNA [Lepretre 2008]; wild-type or mutant LEI expressed in BHK-21 cells. 6xHis tagged wild-type and mutant LEI expressed from pET 23d(+) plasmid in Escherichia coli BL21(DE3)pLysS strain. Wild-type LEI expressed in HeLa cells [Padron-Barthe 2008]; cDNA of pDNase II cloned in the pcDNA3 vector and transfected into HEK 293T cells [Huang 2009]; Escherichia coli BL21(DE3) pLysS strain transformed with a pET 23d(+) plasmid coding for LEI with a 6x His tag. PZeo-LEI wild-type transfected into HeLa cells, MEF cell lines or BHK-21 cells [Lepretre 2009]
Purification in Sus scrofa: commercially available DNase II further purified by chromatography steps to homogeneity [Baker 1998]; to homogeneity by 4-6step chromatography techniques [Liao 1989]; commercially available DNase II further purified by affinity chromatography [Schabort 1972]; near homogeneity by chromatography steps [Bernarde 1971]; to homogeneity by gel filtration, 74.3fold purified [Huang 2009]; by His-select cartridges [Lepretre 2009]
Application in Sus scrofa: a nuclear export signal on LEI involved in the control of LEI/L-DNase II nuclearization in healthy cells [Lepretre 2008]; medicine (high expression of LEI in tumor cells may reduce the efficiency of etoposide as a chemotherapeutic agent. LEI inhibits cathepsin D, released from the lysosome during etoposide treatment. Cathepsin D enhances caspase activity in the cell by cleaving procaspase-8 and LEI overexpression slows down this cleavage, protecting cells from apoptosis) [Padron-Barthe 2008]; caspase-independent apoptosis induced by hexamethylene amiloride, LEI/L-DNase II can activate PARP-1 and promote its auto-poly(ADP-ribosyl)ation, thus inhibiting PARP-1 activity. Overexpression of LEI blocks the pro-survival effect of PARP-1 in this model of cell death [Lepretre 2009]

Enzyme: EC 3.1.22.1: deoxyribonuclease II.
Class: Hydrolases > Acting on ester bonds > Endodeoxyribonucleases producing 3'-phosphomonoesters
Synonyms: acid deoxyribonuclease, acid DNase, deoxyribonuclease II, deoxyribonuclease IIalpha, deoxyribonuclease IIbeta, deoxyribonucleate 3'-nucleotidohydrolase, DNase 2, DNase 2a, DNase II, DNase II homolog, DNase IIalpha, DNase IIb, DNase IIbeta, EC 3.1.4.6, L-DNase II, LEI, LEI-derived DNase II, LEI/L-DNase II, leukocyte elastase inhibitor-derived DNase II, leukocyte elastase inhibitor/LEI-derived DNase II, lysosomal DNase II, Nuc-1, NUC-1 apoptotic nuclease, pancreatic DNase II, plancitoxin 1, R31240_2
BRENDA pathways: degradation of aromatic, nitrogen containing compounds
KEGG pathways: Aminobenzoate degradation; Microbial metabolism in diverse environments
Protein in Homo sapiens: studied in [Baker 1998, Takeshita 1998, Yasuda 1992, Harosh 1991, Murai 1980, Slor 1973, Schroeder 1969, MacLea 2003a, Chou 2003, Evans 2003, Cymerman 2005, Brossas 2004, Cherepanova 2007, Torriglia 2008, Lepretre 2008, Liu 2008, Fischer 2011, Jaadane 2014]; DNASE2 (O00115) [Krieser 1998, Ueki 2010]; DNASE2B (Q8WZ79) (enzyme activity is reported in all of the human cell lines examined) [MacLea 2002]; DNASE2B (Q8WZ79) [Krieser 2001]; DNASE2 (O00115), DNASE2B (Q8WZ79) (DNASE2 (O00115): extensive database search to find sequence homology, which may allow a better analysis of critical residues) [MacLea 2003b]; polymorphisms associated with risk of renal disorder among systemic lupus erythematosus patients [Shin 2005]
Names used in Homo sapiens: deoxyribonuclease IIalpha [MacLea 2002]; DNase IIalpha [MacLea 2002, MacLea 2003b]; DNase II (two subfamilies: DNase IIalpha and DNase IIbeta) [MacLea 2003a]; deoxyribonuclease IIbeta [Krieser 2001]; DNase IIbeta [MacLea 2003b]; DNase II [Cymerman 2005, Shin 2005, Liu 2008]; L-DNase II [Brossas 2004, Torriglia 2008, Jaadane 2014]; acid DNase [Torriglia 2008]; LEI-derived DNase II [Torriglia 2008, Lepretre 2008]; leukocyte elastase inhibitor-derived DNase II [Torriglia 2008]; LEI/L-DNase II [Lepretre 2008]; deoxyribonuclease II [Ueki 2010]; DNase 2 [Fischer 2011]; DNase 2a [Fischer 2011]
Protein in Sus scrofa: studied in [Baker 1998, Liao 1989, Spitzer 1988, Schabort 1972, Sicard 1972, Bernarde 1971, Carrara 1968, Ikeda 2002, Lepretre 2008, Padron-Barthe 2008, Liu 2008, Huang 2009, Lepretre 2009]; DNASE2 (O62855) [MacLea 2003b, Cheng 2006]; isoform LEI-DNase, L-DNase II [Padron-Barthe 2007]
Names used in Sus scrofa: DNase II [MacLea 2003b, Liu 2008, Huang 2009]; LEI-derived DNase II [Lepretre 2008]; LEI/L-DNase II [Lepretre 2008, Lepretre 2009]; L-DNase II [Padron-Barthe 2008]; LEI [Padron-Barthe 2008]; DNase IIalpha [Liu 2008]; leukocyte elastase inhibitor-derived DNase II [Lepretre 2009]; leukocyte elastase inhibitor/LEI-derived DNase II [Lepretre 2009]

References:
[Baker 1998] Baker, K.P.; Baron, W.F.; Henzel, W.J.; Spencer, S.A. Molecular cloning and characterization of human and murine DNase II (1998), Gene, 215, 281-289.
[Krieser 1998] Krieser, R.J.; Eastman, A. The cloning and expression of human deoxyribonuclease II. A possible role in apoptosis (1998), J. Biol. Chem., 273, 30909-30914.
[Takeshita 1998] Takeshita, H.; Yasuda, T.; Iida, R.; Nakajima, T.; Hosomi, O.; Nakashima, Y.; Mori, S.; Nomoto, H.; Kishi, K. Identification of the three non-identical subunits cnstituting human deoxyribonuclease II (1998), FEBS Lett., 440, 239-242.
[Yasuda 1992] Yasuda, T.; Nadano, D.; Awazu, S.; Kishi, K. Human urine deoxyribonuclease II (DNase II) isoenzymes: a novel immunoaffinity purification, biochemical multiplicity, genetic heterogeneity and broad distribution among tissues and body fluids (1992), Biochim. Biophys. Acta, 1119, 185-193.
[Harosh 1991] Harosh, I.; Binninger, D.M.; Harris, P.V.; Mezzina, M.; Boyd, J.B. Mechanism of action of deoxyribonuclease II from human lymphoblasts (1991), Eur. J. Biochem., 202, 479-484.
[Liao 1989] Liao, T.H.; Liao, W.C.; Chang, H.C.; Lu, K.S. Deoxyribonuclease II purified from the isolated lysosomes of porcine spleen and from porcine liver homogenates. Comparison with deoxyribonuclease II purified from porcine spleen homogenates (1989), Biochim. Biophys. Acta, 1007, 15-22.
[Spitzer 1988] Spitzer, S.; Eckstein, F. Inhibition of deoxyribonucleases by phosphorothioate groups in oligonucleotides (1988), Nucleic Acids Res., 16, 11691-11704.
[Murai 1980] Murai, K.; Yamanaka, M.; Akagi, K.; Anai, M. Purification and properties of deoxyribonuclease II from human urine (1980), J. Biochem., 87, 1097-1103.
[Slor 1973] Slor, H. Purification of 14C-labelled deoxyribonuclease II from HeLa S3 lysosomes and its use as a marker for the study of nuclear deoxyribonuclease II (1973), Biochem. J., 136, 83-87.
[Schabort 1972] Schabort, J.C. Affinity chromatography of bovine pancreatic and hog spleen deoxyribonucleases (1972), J. Chromatogr., 73, 253-256.
[Sicard 1972] Sicard, P.J.; Obrenovich, A.; Sadron, A. A new approach to the elucidation of the initial kinetics of neutral and acid deoxyribonucleases (1972), Biochim. Biophys. Acta, 268, 468-479.
[Bernarde 1971] Bernarde, G. Spleen acid deoxyribonuclease (1971), The Enzymes, 3rd Ed. (Boyer, P. D. , ed. ), 4, 271-287.
[Schroeder 1969] Schroeder, W.A.; Shelton, R.J.; Shelton, J.B.; Robberson, B.; Apell, G. DNase II inhibitor in tissues and urine - pH and salt artifacts (1969), Arch. Biochem. Biophys., 131, 652-658.
[Carrara 1968] Carrara, M.; Bernardi, G. Studies on acid deoxyribonuclease. V. The oligonucleotides obtained from deoxyribonucleic acid and their 3'-phosphate termini (1968), Biochemistry, 7, 1121-1131.
[MacLea 2002] MacLea, K.S.; Krieser, R.J.; Eastman, A. Revised structure of the active form of human deoxyribonuclease IIalpha (2002), Biochem. Biophys. Res. Commun., 292, 415-421.
[MacLea 2003a] MacLea, K.S.; Krieser, R.J.; Eastman, A. Structural requirements of human DNase II alpha for formation of the active enzyme: the role of the signal peptide, N-glycosylation, and disulphide bridging (2003), Biochem. J., 371, 867-876.
[Ikeda 2002] Ikeda, S.; Takata, N. Deoxyribonuclease II purified from Euglena gracilis SM-ZK, a chloroplast-lacking mutant: comparison with porcine spleen deoxyribonuclease II (2002), Comp. Biochem. Physiol. B, 131, 519-525.
[Chou 2003] Chou, S.F.; Chen, H.L.; Lu, S.C. Sp1 and Sp3 are involved in up-regulation of human deoxyribonuclease II transcription during differentiation of HL-60 cells (2003), Eur. J. Biochem., 270, 1855-1862.
[Krieser 2001] Krieser, R.J.; MacLea, K.S.; Park, J.P.; Eastman, A. The cloning, genomic structure, localization, and expression of human deoxyribonuclease IIbeta (2001), Gene, 269, 205-216.
[MacLea 2003b] MacLea, K.S.; Krieser, R.J.; Eastman, A. A family history of deoxyribonuclease II: surprises from Trichinella spiralis and Burkholderia pseudomallei (2003), Gene, 305, 1-12.
[Evans 2003] Evans, C.J.; Aguilera, R.J. DNase II: genes, enzymes and function (2003), Gene, 322, 1-15.
[Cymerman 2005] Cymerman, I.A.; Meiss, G.; Bujnicki, J.M. DNase II is a member of the phospholipase D superfamily (2005), Bioinformatics, 21, 3959-3962.
[Shin 2005] Shin, H.D.; Park, B.L.; Cheong, H.S.; Lee, H.S.; Jun, J.B.; Bae, S.C. DNase II polymorphisms associated with risk of renal disorder among systemic lupus erythematosus patients (2005), J. Hum. Genet., 50, 107-111.
[Brossas 2004] Brossas, J.Y.; Tanguy, R.; Brignole-Baudouin, F.; Courtois, Y.; Torriglia, A.; Treton, J. L-DNase II associated with active process during ethanol induced cell death in ARPE-19 (2004), Mol. Vis., 10, 65-73.
[Cheng 2006] Cheng, Y.C.; Hsueh, C.C.; Lu, S.C.; Liao, T.H. Identification of three crucial histidine residues (His115, His132 and His297) in porcine deoxyribonuclease II (2006), Biochem. J., 398, 177-185.
[Cherepanova 2007] Cherepanova, A.; Tamkovich, S.; Pyshnyi, D.; Kharkova, M.; Vlassov, V.; Laktionov, P. Immunochemical assay for deoxyribonuclease activity in body fluids (2007), J. Immunol. Methods, 325, 96-103.
[Padron-Barthe 2007] Padron-Barthe, L.; Lepretre, C.; Martin, E.; Counis, M.F.; Torriglia, A. Conformational modification of serpins transforms leukocyte elastase inhibitor into an endonuclease involved in apoptosis (2007), Mol. Cell. Biol., 27, 4028-4036.
[Torriglia 2008] Torriglia, A.; Lepretre, C.; Padron-Barthe, L.; Chahory, S.; Martin, E. Molecular mechanism of L-DNase II activation and function as a molecular switch in apoptosis (2008), Biochem. Pharmacol., 76, 1490-1502.
[Lepretre 2008] Lepretre, C.; Fleurier, Y.; Martin, E.; Torriglia, A. Nuclear export of LEI/L-DNase II by Crm1 is essential for cell survival (2008), Biochim. Biophys. Acta, 1783, 1068-1075.
[Padron-Barthe 2008] Padron-Barthe, L.; Courta, J.; Lepretre, C.; Nagbou, A.; Torriglia, A. Leukocyte Elastase Inhibitor, the precursor of L-DNase II, inhibits apoptosis by interfering with caspase-8 activation (2008), Biochim. Biophys. Acta, 1783, 1755-1766.
[Liu 2008] Liu, M.F.; Wu, X.P.; Wang, X.L.; Yu, Y.L.; Wang, W.F.; Chen, Q.J.; Boireau, P.; Liu, M.Y. The functions of Deoxyribonuclease II in immunity and development (2008), DNA Cell Biol., 27, 223-228.
[Huang 2009] Huang, R.T.; Liao, T.H.; Lu, S.C. Proteolytic processing of porcine deoxyribonuclease II occurs in lysosomes but is not required for enzyme activation (2009), FEBS J., 276, 1891-1899.
[Lepretre 2009] Lepretre, C.; Scovassi, A.I.; Shah, G.M.; Torriglia, A. Regulation of poly(ADP-ribose) polymerase-1 functions by leukocyte elastase inhibitor/LEI-derived DNase II during caspase-independent apoptosis (2009), Int. J. Biochem. Cell Biol., 41, 1046-1054.
[Ueki 2010] Ueki, M.; Takeshita, H.; Fujihara, J.; Kimura-Kataoka, K.; Iida, R.; Yuasa, I.; Nakajima, T.; Kominato, Y.; Yasuda, T. Genetic and expression analysis of all 7 non-synonymous single nucleotide polymorphisms in the human deoxyribonuclease II gene, with potential relevance to autoimmunity (2010), Clin. Chim. Acta, 411, 92-98.
[Fischer 2011] Fischer, H.; Scherz, J.; Szabo, S.; Mildner, M.; Benarafa, C.; Torriglia, A.; Tschachler, E.; Eckhart, L. DNase 2 is the main DNA-degrading enzyme of the stratum corneum (2011), PLoS ONE, 6, e17581.
[Jaadane 2014] Jaadane, I.; Nagbou, A.; Behar-Cohen, F.; Torriglia, A. Interaction of leukocyte elastase inhibitor/L-DNase II with BCL-2 and BAX (2014), Biochim. Biophys. Acta, 1843, 2807-2815.